1-(5Z,8Z,11Z,14Z-eicosatetraenoyl)-glycerol + H2O = glycerol + (5Z,8Z,11Z,14Z)-eicosatetraenoate + H(+)
Rhea reaction RHEA:44728

Left side:
- 1-(5Z,8Z,11Z,14Z-eicosatetraenoyl)-glycerol [1-arachidonoylglycerol]: CHEBI:75612; formula C23H38O4, charge 0; SMILES CCCCC/C=C\C/C=C\C/C=C\C/C=C\CCCC(=O)OCC(O)CO
- H2O [water]: CHEBI:15377; formula H2O, charge 0; SMILES O
Right side:
- glycerol: CHEBI:17754; formula C3H8O3, charge 0; SMILES OCC(O)CO
- (5Z,8Z,11Z,14Z)-eicosatetraenoate [arachidonate]: CHEBI:32395; formula C20H31O2, charge -1; SMILES CCCCC/C=C\C/C=C\C/C=C\C/C=C\CCCC(=O)[O-]
- H(+) [hydron]: CHEBI:15378; formula H, charge 1; SMILES [H+]
Reaction SMILES (left to right): CCCCC/C=C\C/C=C\C/C=C\C/C=C\CCCC(=O)OCC(O)CO.[H]O[H]>>OCC(O)CO.CCCCC/C=C\C/C=C\C/C=C\C/C=C\CCCC(=O)[O-].[H+]
Status: approved, chemically balanced.
Gene Ontology function: GO:0047372 monoacylglycerol lipase activity
Specific form of: a 1-acylglycerol + H2O = glycerol + a fatty acid + H(+) (RHEA:34019)

Enzymes curated in Swiss-Prot (23 proteins, 10 organisms):
- Homo sapiens (Human): ABHD16A, Phosphatidylserine lipase ABHD16A (O95870; physiological direction left-to-right; experimental; PMID:25290914); ABHD12, Lysophosphatidylserine lipase ABHD12 (Q8N2K0; physiological direction left-to-right; experimental; PMID:22969151, PMID:25290914, PMID:30237167); MGLL, Monoglyceride lipase (Q99685; physiological direction left-to-right; experimental; PMID:22969151, PMID:24368842); ABHD6, Monoacylglycerol lipase ABHD6 (Q9BV23; physiological direction left-to-right; experimental; PMID:22969151)
- Mus musculus (Mouse): Mgll, Monoglyceride lipase (O35678; physiological direction left-to-right; by similarity); Abhd6, Monoacylglycerol lipase ABHD6 (Q8R2Y0; physiological direction left-to-right; by similarity); Abhd12, Lysophosphatidylserine lipase ABHD12 (Q99LR1; physiological direction left-to-right; experimental; PMID:30237167); Abhd16a, Phosphatidylserine lipase ABHD16A (Q9Z1Q2; by similarity)
- Bos taurus (Bovine): ABHD12, Lysophosphatidylserine lipase ABHD12 (Q08DW9; by similarity); ABHD16A, Phosphatidylserine lipase ABHD16A (Q1JPD2; by similarity); ABHD6, Monoacylglycerol lipase ABHD6 (Q1LZ86; physiological direction left-to-right; by similarity)
- Danio rerio (Zebrafish) (Brachydanio rerio): abhd12, Lysophosphatidylserine lipase ABHD12 (Q08C93; by similarity)
- Gallus gallus (Chicken): ABHD12, Lysophosphatidylserine lipase ABHD12 (Q5ZIN0; by similarity)
- Macaca fascicularis (Crab-eating macaque) (Cynomolgus monkey): ABHD12, Lysophosphatidylserine lipase ABHD12 (Q4R766; by similarity); ABHD16A, Phosphatidylserine lipase ABHD16A (Q4R8P0; by similarity)
- Pongo abelii (Sumatran orangutan) (Pongo pygmaeus abelii): ABHD16A, Phosphatidylserine lipase ABHD16A (Q5R6S0; by similarity)
- Rattus norvegicus (Rat): Abhd6, Monoacylglycerol lipase ABHD6 (Q5XI64; physiological direction left-to-right; by similarity); Abhd12, Lysophosphatidylserine lipase ABHD12 (Q6AYT7; by similarity); Abhd16a, Phosphatidylserine lipase ABHD16A (Q6MG55; by similarity); Mgll, Monoglyceride lipase (Q8R431; by similarity)
- Xenopus laevis (African clawed frog): abhd6-a, Monoacylglycerol lipase abhd6-A (Q6GLL2; physiological direction left-to-right; by similarity); abhd6-b, Monoacylglycerol lipase abhd6-B (Q7SY73; physiological direction left-to-right; by similarity)
- Xenopus tropicalis (Western clawed frog) (Silurana tropicalis): abhd12, Lysophosphatidylserine lipase ABHD12 (B4F753; by similarity)

Literature: PMID:25290914, PMID:30237167, PMID:24368842, PMID:22969151
